Transcription factor: NFKB2 (nuclear factor kappa B subunit 2)
Species: Homo sapiens
Database: TRRUST v2
Content: regulatory links found by sentence-based text mining and checked by hand

Activated targets (5):
- CCL21 (C-C motif chemokine ligand 21): PMID 20953353
- CCND2 (cyclin D2): PMID 18504428
- CDK6 (cyclin dependent kinase 6): PMID 18504428
- SELP (selectin P): PMID 7559449
- SND1 (staphylococcal nuclease and tudor domain containing 1): PMID 20363924

Repressed targets (1):
- HIF1A (hypoxia inducible factor 1 subunit alpha): PMID 19414801
